A biochemical reaction

Equation:
Coenzyme M + Acetoacetate + NADP+ <=> 2-Oxopropyl-CoM + CO2 + NADPH + H+

Compounds:
  NADPH (C00005, C21H30N7O17P3)
  NADP+ (C00006, C21H29N7O17P3)
  CO2 (C00011, CO2)
  H+ (C00080, H)
  Acetoacetate (C00164, C4H6O3)
  Coenzyme M (C03576, C2H6O3S2)
  2-Oxopropyl-CoM (C11497, C5H10O4S2)

Substrate-product pairs:
  NADPH / NADP+ (RC00001)
  Coenzyme M / 2-Oxopropyl-CoM (RC00069)

This reaction is 2-mercaptoethanesulfonate,acetoacetate:NADP+ oxidoreductase (decarboxylating).
KEGG reaction R05713

Enzymes:
  2-oxopropyl-CoM reductase (carboxylating) (EC 1.8.1.5)

Cross-references:
  RHEA: 16980
